Candidate Homo sapiens genes, from OCR of the figure and alias matching: CGAS, TNF, IFNG, CXCL9

Caption: Overview of types and mechanism of nanovaccine adjuvants. (A) Nanovaccines loaded with TLR4 agonists induce DC maturation and antigen capture, transforming the TME from an immunologically “cold” to “hot” state. This leads to increased activation of DCs and T cells, thereby improving the efficacy of αPD-1 therapy in colorectal cancer models. (B) Manganese-loaded nanovaccines, via oxidative stress and mitochondrial DNA leakage, disrupt cellular redox homeostasis. This leads to the activation of the cGAS-STING pathway, inducing type I IFN responses and facilitating CD8+ T cell infiltration and macrophage activation within the tumor, thus promoting a robust anti-tumor immune response. (C) Nanovaccines loaded with cyclic nucleotides stimulate the cGAMP-STING signaling pathway, resulting in enhanced CTL and DC responses in both tumor and lymphoid tissues. This approach significantly enhances type I IFN signaling and inhibits hepatocellular carcinoma growth. (D) Intratumoral administration of PC7A-loaded nanovaccines stimulates CXCL9 expression in myeloid cells, leading to increased recruitment of IFNγ-expressing CD8+ T cells into the TME. This upregulation of CXCL9 enhances anti-tumor immune responses through efficient CD8+ T cell activation and infiltration into the tumor
Paper: Nanovaccines empowering CD8+ T cells: a precision strategy to enhance cancer immunotherapy. Yunfan Lin, et al. Theranostics. 2025;15(7). PMC11898294, F3
Pathway figure: Types and mechanism of nanovaccine adjuvants
